MNXR193364: fatty-acyl-CoA synthase system

Reaction: a (2E)-docos-2-enoyl-[acp domain within a fatty acid synthase] + H2O = a (3R)-3-hydroxydocosanoyl-[acp domain within a fatty acid synthase]
Mass and charge balanced.
EC numbers: 2.3.1.86 (fatty-acyl-CoA synthase system)

The same reaction in each source database:
- MetaCyc RXN-21725: a (3R)-3-hydroxydocosanoyl-[acp domain within a fatty acid synthase] => a (2E)-docos-2-enoyl-[acp domain within a fatty acid synthase] + H2O
